MNXR168405: reaction in the MetaNetX namespace

Reaction: 1-hexadecanoyl-2-(9Z,12Z-octadecadienoyl)-sn-glycero-3-phosphocholine (MNXM1107143) + 1'-[1,2-di-(9Z,12Z-octadecadienoyl)-sn-glycero-3-phospho]-3'-[2-(9Z,12Z-octadecadienoyl)-sn-glycero-3-phospho]-glycerol (MNXM146724) = 1-hexadecanoyl-sn-glycero-3-phosphocholine (MNXM1107742) + 1',3'-bis-[1,2-di-(9Z,12Z-octadecadienoyl)-sn-glycero-3-phospho]-glycerol (MNXM47092)
Mass and charge balanced.

The same reaction in each source database:
- Rhea 43800: 1'-[1,2-di-(9Z,12Z-octadecadienoyl)-sn-glycero-3-phospho]-3'-[2-(9Z,12Z-octadecadienoyl)-sn-glycero-3-phospho]-glycerol + 1-hexadecanoyl-2-(9Z,12Z-octadecadienoyl)-sn-glycero-3-phosphocholine = 1',3'-bis-[1,2-di-(9Z,12Z-octadecadienoyl)-sn-glycero-3-phospho]-glycerol + 1-hexadecanoyl-sn-glycero-3-phosphocholine
